EC 1.1.1.437: 5-dehydrofumagillol 5-reductase

Class: Oxidoreductases (EC 1.-.-.-) > Acting on the CH-OH group of donors (EC 1.1.-.-) > With NAD(+) or NADP(+) as acceptor (EC 1.1.1.-)
Reaction catalysed:
- fumagillol + NADP(+) = 5-dehydrofumagillol + NADPH + H(+)
Rhea reactions: fumagillol + NADP(+) = 5-dehydrofumagillol + NADPH + H(+) (RHEA:74707)
Comments:
- The enzyme, characterized from the mold Aspergillus fumigatus, participates in the biosynthesis of the meroterpenoid fumagillin.
- It is a partial polyketide synthase (PKS) consisting of only a dehydratase (DH) and a ketoreductase (KR) domain.
Pathways recorded on its proteins:
- Secondary metabolite biosynthesis; terpenoid biosynthesis (1)

Swiss-Prot proteins (1 in 1 organisms):
- Aspergillus fumigatus (strain ATCC MYA-4609 / CBS 101355 / FGSC A1100 / Af293) (Neosartorya fumigata): af490 (Q4WAZ4)
